Relations of Homo sapiens TMED2 in Comparative Toxicogenomics Database, through Pathway Commons
Gene-to-gene relations here were derived automatically, often by joining two papers through a shared chemical. They need not mean that one gene acts on the other.

TMED2 has its expression controlled by NOG [PMID 27188386].
TMED2 has its state changed by AQP7 [PMID 11972053, 32406909]; AQP9 [PMID 11972053, 19341753, 32406909]; AS3MT [PMID 28537708, 32406909]; CTSL [PMID 23968587, 32406909]; GSTO1 [PMID 16930657, 32406909]; PNP [PMID 12928150, 19248796, 32406909]; SLCO1B1 [PMID 16479312, 32406909].
TMED2 is affected by 17beta-estradiol [PMID 19167446, 30077407]; 2,3-dimethoxynaphthalene-1,4-dione [PMID 17547211]; Delta(9)-tetrahydrocannabinol [PMID 29691375]; N-nitrosodimethylamine [PMID 17547211]; Resveratrol [PMID 23557933]; acrolein [PMID 32699268, 32845096]; aflatoxin B1 [PMID 27153756]; alpha-pinene [PMID 32699268]; arsenite(3-) [PMID 32406909]; benzo[a]pyrene [PMID 27901495]; bisphenol A [PMID 25047013, 25181051, 31601247, 33243503, 33670352]; chloropicrin [PMID 26352163]; copper(II) chloride [PMID 17211630]; copper(II) sulfate [PMID 19549813]; cyclosporin A [PMID 20106945, 27989131]; dimethylarsinous acid [PMID 23487506]; diuron [PMID 35967413]; dorsomorphin [PMID 27188386]; formaldehyde [PMID 23649840]; fulvestrant [PMID 31601247]; ivermectin [PMID 32959892]; methyl methanesulfonate [PMID 23649840]; methylarsonous acid [PMID 23487506]; methylmercury chloride [PMID 26272509, 27188386]; methylparaben [PMID 31745603].
TMED2 is affected by ozone [PMID 32699268, 32845096]; pinosylvin [PMID 23333577]; pyrimidifen [PMID 33512557]; sunitinib [PMID 31533062]; thapsigargin [PMID 22378314]; tunicamycin [PMID 22378314, 29453283]; volatile organic compound [PMID 32699268].
TMED2 is in a complex with G3BP1.